triptolide
Danio rerio, Comparative Toxicogenomics Database, MeSH C001899

Triptolide results in increased expression of mRNA:
- admp, b4galnt2.2, ccr2, gdf9, ifnphi3, il10, il1b, il6, nos2b, tnfa (PMID 28962522)
- atg3, atg5, baxa, becn1, casp3a, casp8, casp9, map1lc3b (PMID 31321794)

Triptolide results in decreased expression of mRNA:
- grik1a, mmp13a.1, npas4a, olfcq3, rcvrnb, shox2, spon2b (PMID 28962522)
- bcl2a (PMID 31321794)

Triptolide results in decreased expression of:
- mir122 (PMID 28962522)

Effects on cell and tissue processes:
- [triptolide affects cholesterol metabolic process] which results in increased abundance of Cholesterol, LDL (PMID 31321794)
- triptolide affects liver morphogenesis, in Liver (PMID 31321794)
- [triptolide affects triglyceride metabolic process] which results in increased abundance of Triglycerides (PMID 31321794)
